MNXR176914: RXN-6545.c

Reaction: H(+) (MNXM1) + gibberellin A12 aldehyde (MNXM525869) + O2 (MNXM735438) + NADPH (MNXM738702) = gibberellin A14 aldehyde (MNXM5767) + NADP(+) (MNXM5) + H2O (WATER)
Mass and charge balanced.
EC numbers: 1.14.11.-

The same reaction in each source database:
- ModelSEED rxn24172 (RXN-6545.c): NADPH + O2 + H+ + Gibberellin A12 aldehyde = H2O + NADP + Gibberellin A14 aldehyde
